manganese chloride (part 14 of 21)
Homo sapiens, Comparative Toxicogenomics Database, MeSH C025340

- [[sodium arsenite results in increased abundance of Arsenic] co-treated with [manganese chloride results in increased abundance of Manganese]] results in increased expression of PPP1R11 mRNA (PMID 39836092)
- [[sodium arsenite results in increased abundance of Arsenic] co-treated with [manganese chloride results in increased abundance of Manganese]] results in decreased expression of PPP1R16A mRNA (PMID 39836092)
- [manganese chloride results in increased abundance of Manganese] which results in increased expression of PPP1R18 mRNA (PMID 39836092)
- [[sodium arsenite results in increased abundance of Arsenic] co-treated with [manganese chloride results in increased abundance of Manganese]] results in increased expression of PPP1R18 mRNA (PMID 39836092)
- [[sodium arsenite results in increased abundance of Arsenic] co-treated with [manganese chloride results in increased abundance of Manganese]] results in increased expression of PPP1R2 mRNA (PMID 39836092)
- [[sodium arsenite results in increased abundance of Arsenic] co-treated with [manganese chloride results in increased abundance of Manganese]] results in decreased expression of PPP1R37 mRNA (PMID 39836092)
- [[sodium arsenite results in increased abundance of Arsenic] co-treated with [manganese chloride results in increased abundance of Manganese]] results in decreased expression of PPP1R3C mRNA (PMID 39836092)
- [manganese chloride results in increased abundance of Manganese] which results in increased expression of PPP1R8 mRNA (PMID 39836092)
- [[sodium arsenite results in increased abundance of Arsenic] co-treated with [manganese chloride results in increased abundance of Manganese]] results in increased expression of PPP1R8 mRNA (PMID 39836092)
- [manganese chloride results in increased abundance of Manganese] which results in increased expression of PPP2CB mRNA (PMID 39836092)
- [[sodium arsenite results in increased abundance of Arsenic] co-treated with [manganese chloride results in increased abundance of Manganese]] results in increased expression of PPP2CB mRNA (PMID 39836092)
- [[sodium arsenite results in increased abundance of Arsenic] co-treated with [manganese chloride results in increased abundance of Manganese]] results in decreased expression of PPP2R2B mRNA (PMID 39836092)
- [[sodium arsenite results in increased abundance of Arsenic] co-treated with [manganese chloride results in increased abundance of Manganese]] results in increased expression of PPP2R3A mRNA (PMID 39836092)
- [[sodium arsenite results in increased abundance of Arsenic] co-treated with [manganese chloride results in increased abundance of Manganese]] results in decreased expression of PPP3CB mRNA (PMID 39836092)
- [manganese chloride results in increased abundance of Manganese] which results in decreased expression of PPP6R2 mRNA (PMID 39836092)
- [[sodium arsenite results in increased abundance of Arsenic] co-treated with [manganese chloride results in increased abundance of Manganese]] results in decreased expression of PPP6R3 mRNA (PMID 39836092)
- [[sodium arsenite results in increased abundance of Arsenic] co-treated with [manganese chloride results in increased abundance of Manganese]] results in increased expression of PPTC7 mRNA (PMID 39836092)
- [[sodium arsenite results in increased abundance of Arsenic] co-treated with [manganese chloride results in increased abundance of Manganese]] results in increased expression of PRDM10 mRNA (PMID 39836092)
- [[sodium arsenite results in increased abundance of Arsenic] co-treated with [manganese chloride results in increased abundance of Manganese]] results in increased expression of PRDX1 mRNA (PMID 39836092)
- [manganese chloride results in increased abundance of Manganese] which results in increased expression of PRDX3 mRNA (PMID 39836092)
- [[sodium arsenite results in increased abundance of Arsenic] co-treated with [manganese chloride results in increased abundance of Manganese]] results in increased expression of PRDX6 mRNA (PMID 39836092)
- [[sodium arsenite results in increased abundance of Arsenic] co-treated with [manganese chloride results in increased abundance of Manganese]] results in decreased expression of PRICKLE2 mRNA (PMID 39836092)
- [manganese chloride results in increased abundance of Manganese] which results in increased expression of PRIM2 mRNA (PMID 39836092)
- SNCA protein inhibits the reaction [manganese chloride results in increased cleavage of and results in increased activity of PRKCD protein] (PMID 25416158)
- [manganese chloride results in increased abundance of Manganese] which results in decreased expression of PRKDC mRNA (PMID 39836092)
- [[sodium arsenite results in increased abundance of Arsenic] co-treated with [manganese chloride results in increased abundance of Manganese]] results in decreased expression of PRKDC mRNA (PMID 39836092)
- [[sodium arsenite results in increased abundance of Arsenic] co-treated with [manganese chloride results in increased abundance of Manganese]] results in increased expression of PRMT3 mRNA (PMID 39836092)
- [[sodium arsenite results in increased abundance of Arsenic] co-treated with [manganese chloride results in increased abundance of Manganese]] results in increased expression of PRNP mRNA (PMID 39836092)
- [[sodium arsenite results in increased abundance of Arsenic] co-treated with [manganese chloride results in increased abundance of Manganese]] results in increased expression of PROCR mRNA (PMID 39836092)
- [[sodium arsenite results in increased abundance of Arsenic] co-treated with [manganese chloride results in increased abundance of Manganese]] results in increased expression of PROSER1 mRNA (PMID 39836092)
- [manganese chloride results in increased abundance of Manganese] which results in decreased expression of PROSER2 mRNA (PMID 39836092)
- [[sodium arsenite results in increased abundance of Arsenic] co-treated with [manganese chloride results in increased abundance of Manganese]] results in decreased expression of PRPF19 mRNA (PMID 39836092)
- [manganese chloride results in increased abundance of Manganese] which results in increased expression of PRPF38B mRNA (PMID 39836092)
- [manganese chloride results in increased abundance of Manganese] which results in increased expression of PRPF39 mRNA (PMID 39836092)
- [[sodium arsenite results in increased abundance of Arsenic] co-treated with [manganese chloride results in increased abundance of Manganese]] results in increased expression of PRPF39 mRNA (PMID 39836092)
- [manganese chloride results in increased abundance of Manganese] which results in decreased expression of PRPF8 mRNA (PMID 39836092)
- [[sodium arsenite results in increased abundance of Arsenic] co-treated with [manganese chloride results in increased abundance of Manganese]] results in decreased expression of PRPF8 mRNA (PMID 39836092)
- [manganese chloride results in increased abundance of Manganese] which results in decreased expression of PRR15 mRNA (PMID 39836092)
- [manganese chloride results in increased abundance of Manganese] which results in increased expression of PRR16 mRNA (PMID 39836092)
- [[sodium arsenite results in increased abundance of Arsenic] co-treated with [manganese chloride results in increased abundance of Manganese]] results in increased expression of PRR16 mRNA (PMID 39836092)
- [manganese chloride results in increased abundance of Manganese] which results in increased expression of PRR3 mRNA (PMID 39836092)
- [[sodium arsenite results in increased abundance of Arsenic] co-treated with [manganese chloride results in increased abundance of Manganese]] results in increased expression of PRR3 mRNA (PMID 39836092)
- [manganese chloride results in increased abundance of Manganese] which results in increased expression of PRRG1 mRNA (PMID 39836092)
- [[sodium arsenite results in increased abundance of Arsenic] co-treated with [manganese chloride results in increased abundance of Manganese]] results in decreased expression of PRSS12 mRNA (PMID 39836092)
- [manganese chloride results in increased abundance of Manganese] which results in increased expression of PRSS23 mRNA (PMID 39836092)
- [[sodium arsenite results in increased abundance of Arsenic] co-treated with [manganese chloride results in increased abundance of Manganese]] results in decreased expression of PSAP mRNA (PMID 39836092)
- [manganese chloride results in increased abundance of Manganese] which results in increased expression of PSAT1 mRNA (PMID 39836092)
- [[sodium arsenite results in increased abundance of Arsenic] co-treated with [manganese chloride results in increased abundance of Manganese]] results in increased expression of PSAT1 mRNA (PMID 39836092)
- [[sodium arsenite results in increased abundance of Arsenic] co-treated with [manganese chloride results in increased abundance of Manganese]] results in decreased expression of PSG4 mRNA (PMID 39836092)
- [[sodium arsenite results in increased abundance of Arsenic] co-treated with [manganese chloride results in increased abundance of Manganese]] results in increased expression of PSMA2 mRNA (PMID 39836092)
- [[sodium arsenite results in increased abundance of Arsenic] co-treated with [manganese chloride results in increased abundance of Manganese]] results in increased expression of PSMA6 mRNA (PMID 39836092)
- [[sodium arsenite results in increased abundance of Arsenic] co-treated with [manganese chloride results in increased abundance of Manganese]] results in increased expression of PSMB1 mRNA (PMID 39836092)
- [[sodium arsenite results in increased abundance of Arsenic] co-treated with [manganese chloride results in increased abundance of Manganese]] results in increased expression of PSMB2 mRNA (PMID 39836092)
- [[sodium arsenite results in increased abundance of Arsenic] co-treated with [manganese chloride results in increased abundance of Manganese]] results in increased expression of PSMB4 mRNA (PMID 39836092)
- [[sodium arsenite results in increased abundance of Arsenic] co-treated with [manganese chloride results in increased abundance of Manganese]] results in increased expression of PSMB5 mRNA (PMID 39836092)
- [[sodium arsenite results in increased abundance of Arsenic] co-treated with [manganese chloride results in increased abundance of Manganese]] results in increased expression of PSMC1 mRNA (PMID 39836092)
- [manganese chloride results in increased abundance of Manganese] which results in decreased expression of PSMC3 mRNA (PMID 39836092)
- [[sodium arsenite results in increased abundance of Arsenic] co-treated with [manganese chloride results in increased abundance of Manganese]] results in increased expression of PSMC4 mRNA (PMID 39836092)
- [[sodium arsenite results in increased abundance of Arsenic] co-treated with [manganese chloride results in increased abundance of Manganese]] results in increased expression of PSMC6 mRNA (PMID 39836092)
- [[sodium arsenite results in increased abundance of Arsenic] co-treated with [manganese chloride results in increased abundance of Manganese]] results in increased expression of PSMD11 mRNA (PMID 39836092)
- [manganese chloride results in increased abundance of Manganese] which results in increased expression of PSMD12 mRNA (PMID 39836092)
- [[sodium arsenite results in increased abundance of Arsenic] co-treated with [manganese chloride results in increased abundance of Manganese]] results in increased expression of PSMD12 mRNA (PMID 39836092)
- [[sodium arsenite results in increased abundance of Arsenic] co-treated with [manganese chloride results in increased abundance of Manganese]] results in increased expression of PSMD14 mRNA (PMID 39836092)
- [[sodium arsenite results in increased abundance of Arsenic] co-treated with [manganese chloride results in increased abundance of Manganese]] results in increased expression of PSMF1 mRNA (PMID 39836092)
- [manganese chloride results in increased abundance of Manganese] which results in decreased expression of PSMG3 mRNA (PMID 39836092)
- [manganese chloride results in increased abundance of Manganese] which results in increased expression of PSTPIP2 mRNA (PMID 39836092)
- [[sodium arsenite results in increased abundance of Arsenic] co-treated with [manganese chloride results in increased abundance of Manganese]] results in increased expression of PSTPIP2 mRNA (PMID 39836092)
- [manganese chloride results in increased abundance of Manganese] which results in increased expression of PTAR1 mRNA (PMID 39836092)
- [[sodium arsenite results in increased abundance of Arsenic] co-treated with [manganese chloride results in increased abundance of Manganese]] results in increased expression of PTAR1 mRNA (PMID 39836092)
- [manganese chloride results in increased abundance of Manganese] which results in decreased expression of PTBP2 mRNA (PMID 39836092)
- [[sodium arsenite results in increased abundance of Arsenic] co-treated with [manganese chloride results in increased abundance of Manganese]] results in increased expression of PTCD2 mRNA (PMID 39836092)
- [manganese chloride results in increased abundance of Manganese] which results in increased expression of PTGER1 mRNA (PMID 39836092)
- [[sodium arsenite results in increased abundance of Arsenic] co-treated with [manganese chloride results in increased abundance of Manganese]] results in increased expression of PTGER1 mRNA (PMID 39836092)
- [[sodium arsenite results in increased abundance of Arsenic] co-treated with [manganese chloride results in increased abundance of Manganese]] results in decreased expression of PTGER4 mRNA (PMID 39836092)
- [manganese chloride results in increased abundance of Manganese] which results in increased expression of PTGES3 mRNA (PMID 39836092)
- [[sodium arsenite results in increased abundance of Arsenic] co-treated with [manganese chloride results in increased abundance of Manganese]] results in increased expression of PTGES3 mRNA (PMID 39836092)
- [[sodium arsenite results in increased abundance of Arsenic] co-treated with [manganese chloride results in increased abundance of Manganese]] results in decreased expression of PTGFR mRNA (PMID 39836092)
- [[sodium arsenite results in increased abundance of Arsenic] co-treated with [manganese chloride results in increased abundance of Manganese]] results in decreased expression of PTGIS mRNA (PMID 39836092)
- [[sodium arsenite results in increased abundance of Arsenic] co-treated with [manganese chloride results in increased abundance of Manganese]] results in decreased expression of PTGR1 mRNA (PMID 39836092)
- [[sodium arsenite results in increased abundance of Arsenic] co-treated with [manganese chloride results in increased abundance of Manganese]] results in increased expression of PTGR2 mRNA (PMID 39836092)
- 2-(1-(3-dimethylaminopropyl)-5-methoxyindol-3-yl)-3-(1H-indol-3-yl)maleimide inhibits the reaction [manganese chloride results in increased expression of PTGS2 protein] (PMID 19084589)
- 2-(4-morpholinyl)-8-phenyl-4H-1-benzopyran-4-one inhibits the reaction [manganese chloride results in increased expression of PTGS2 protein] (PMID 19084589)
- 4-amino-5-(4-methylphenyl)-7-(tert-butyl)pyrazolo(3,4-d)pyrimidine inhibits the reaction [manganese chloride results in increased expression of PTGS2 protein] (PMID 19084589)
- Acetylcysteine inhibits the reaction [manganese chloride results in increased expression of PTGS2 protein] (PMID 19084589)
- bisindolylmaleimide I inhibits the reaction [manganese chloride results in increased expression of PTGS2 protein] (PMID 19084589)
- rottlerin inhibits the reaction [manganese chloride results in increased expression of PTGS2 protein] (PMID 19084589)
- SB 203580 inhibits the reaction [manganese chloride results in increased expression of PTGS2 protein] (PMID 19084589)
- [[sodium arsenite results in increased abundance of Arsenic] co-treated with [manganese chloride results in increased abundance of Manganese]] results in decreased expression of PTPDC1 mRNA (PMID 39836092)
- [[sodium arsenite results in increased abundance of Arsenic] co-treated with [manganese chloride results in increased abundance of Manganese]] results in decreased expression of PTPN13 mRNA (PMID 39836092)
- [manganese chloride results in increased abundance of Manganese] which results in decreased expression of PTPN14 mRNA (PMID 39836092)
- [[sodium arsenite results in increased abundance of Arsenic] co-treated with [manganese chloride results in increased abundance of Manganese]] results in decreased expression of PTPRF mRNA (PMID 39836092)
- [[sodium arsenite results in increased abundance of Arsenic] co-treated with [manganese chloride results in increased abundance of Manganese]] results in decreased expression of PTPRK mRNA (PMID 39836092)
- [[sodium arsenite results in increased abundance of Arsenic] co-treated with [manganese chloride results in increased abundance of Manganese]] results in increased expression of PTPRN mRNA (PMID 39836092)
- [manganese chloride results in increased abundance of Manganese] which results in decreased expression of PTPRS mRNA (PMID 39836092)
- [[sodium arsenite results in increased abundance of Arsenic] co-treated with [manganese chloride results in increased abundance of Manganese]] results in decreased expression of PTPRS mRNA (PMID 39836092)
- [[sodium arsenite results in increased abundance of Arsenic] co-treated with [manganese chloride results in increased abundance of Manganese]] results in increased expression of PTX3 mRNA (PMID 39836092)
- [[sodium arsenite results in increased abundance of Arsenic] co-treated with [manganese chloride results in increased abundance of Manganese]] results in increased expression of PUS1 mRNA (PMID 39836092)
- [[sodium arsenite results in increased abundance of Arsenic] co-treated with [manganese chloride results in increased abundance of Manganese]] results in increased expression of PUS3 mRNA (PMID 39836092)
- [[sodium arsenite results in increased abundance of Arsenic] co-treated with [manganese chloride results in increased abundance of Manganese]] results in increased expression of PWP2 mRNA (PMID 39836092)
- [[sodium arsenite results in increased abundance of Arsenic] co-treated with [manganese chloride results in increased abundance of Manganese]] results in increased expression of PXK mRNA (PMID 39836092)
- [[sodium arsenite results in increased abundance of Arsenic] co-treated with [manganese chloride results in increased abundance of Manganese]] results in decreased expression of PXMP2 mRNA (PMID 39836092)
- [manganese chloride results in increased abundance of Manganese] which results in decreased expression of PYCR3 mRNA (PMID 39836092)
- [[sodium arsenite results in increased abundance of Arsenic] co-treated with [manganese chloride results in increased abundance of Manganese]] results in decreased expression of PYCR3 mRNA (PMID 39836092)
- [[sodium arsenite results in increased abundance of Arsenic] co-treated with [manganese chloride results in increased abundance of Manganese]] results in decreased expression of PYGB mRNA (PMID 39836092)
- [[sodium arsenite results in increased abundance of Arsenic] co-treated with [manganese chloride results in increased abundance of Manganese]] results in increased expression of PYROXD1 mRNA (PMID 39836092)
- [[sodium arsenite results in increased abundance of Arsenic] co-treated with [manganese chloride results in increased abundance of Manganese]] results in increased expression of QSOX1 mRNA (PMID 39836092)
- [manganese chloride results in increased abundance of Manganese] which results in increased expression of QSOX2 mRNA (PMID 39836092)
- [[sodium arsenite results in increased abundance of Arsenic] co-treated with [manganese chloride results in increased abundance of Manganese]] results in increased expression of QSOX2 mRNA (PMID 39836092)
- [[sodium arsenite results in increased abundance of Arsenic] co-treated with [manganese chloride results in increased abundance of Manganese]] results in decreased expression of QTMAN mRNA (PMID 39836092)
- [[sodium arsenite results in increased abundance of Arsenic] co-treated with [manganese chloride results in increased abundance of Manganese]] results in increased expression of RAB21 mRNA (PMID 39836092)
- [[sodium arsenite results in increased abundance of Arsenic] co-treated with [manganese chloride results in increased abundance of Manganese]] results in decreased expression of RAB23 mRNA (PMID 39836092)
- [[sodium arsenite results in increased abundance of Arsenic] co-treated with [manganese chloride results in increased abundance of Manganese]] results in decreased expression of RAB30 mRNA (PMID 39836092)
- [[sodium arsenite results in increased abundance of Arsenic] co-treated with [manganese chloride results in increased abundance of Manganese]] results in decreased expression of RAB31 mRNA (PMID 39836092)
- [manganese chloride results in increased abundance of Manganese] which results in increased expression of RAB36 mRNA (PMID 39836092)
- [manganese chloride results in increased abundance of Manganese] which results in increased expression of RAB39A mRNA (PMID 39836092)
- [[sodium arsenite results in increased abundance of Arsenic] co-treated with [manganese chloride results in increased abundance of Manganese]] results in increased expression of RAB39A mRNA (PMID 39836092)
- [[sodium arsenite results in increased abundance of Arsenic] co-treated with [manganese chloride results in increased abundance of Manganese]] results in increased expression of RAB3IL1 mRNA (PMID 39836092)
- [[sodium arsenite results in increased abundance of Arsenic] co-treated with [manganese chloride results in increased abundance of Manganese]] results in decreased expression of RAB3IP mRNA (PMID 39836092)
- [[sodium arsenite results in increased abundance of Arsenic] co-treated with [manganese chloride results in increased abundance of Manganese]] results in increased expression of RAB43 mRNA (PMID 39836092)
- [manganese chloride results in increased abundance of Manganese] which results in decreased expression of RAB6B mRNA (PMID 39836092)
- [[sodium arsenite results in increased abundance of Arsenic] co-treated with [manganese chloride results in increased abundance of Manganese]] results in decreased expression of RAB6B mRNA (PMID 39836092)
- [[sodium arsenite results in increased abundance of Arsenic] co-treated with [manganese chloride results in increased abundance of Manganese]] results in increased expression of RABGEF1 mRNA (PMID 39836092)
- [manganese chloride results in increased abundance of Manganese] which results in decreased expression of RABGGTB mRNA (PMID 39836092)
- [[sodium arsenite results in increased abundance of Arsenic] co-treated with [manganese chloride results in increased abundance of Manganese]] results in decreased expression of RABL2A mRNA (PMID 39836092)
- [[sodium arsenite results in increased abundance of Arsenic] co-treated with [manganese chloride results in increased abundance of Manganese]] results in decreased expression of RABL2B mRNA (PMID 39836092)
- [[sodium arsenite results in increased abundance of Arsenic] co-treated with [manganese chloride results in increased abundance of Manganese]] results in increased expression of RAC3 mRNA (PMID 39836092)
- [[sodium arsenite results in increased abundance of Arsenic] co-treated with [manganese chloride results in increased abundance of Manganese]] results in decreased expression of RACGAP1 mRNA (PMID 39836092)
- [[sodium arsenite results in increased abundance of Arsenic] co-treated with [manganese chloride results in increased abundance of Manganese]] results in decreased expression of RAD17 mRNA (PMID 39836092)
- [manganese chloride results in increased abundance of Manganese] which results in increased expression of RAD52 mRNA (PMID 39836092)
- [manganese chloride results in increased abundance of Manganese] which results in decreased expression of RAI14 mRNA (PMID 39836092)
- [[sodium arsenite results in increased abundance of Arsenic] co-treated with [manganese chloride results in increased abundance of Manganese]] results in decreased expression of RAI14 mRNA (PMID 39836092)
- [manganese chloride results in increased abundance of Manganese] which results in increased expression of RALA mRNA (PMID 39836092)
- [[sodium arsenite results in increased abundance of Arsenic] co-treated with [manganese chloride results in increased abundance of Manganese]] results in decreased expression of RALGPS1 mRNA (PMID 39836092)
- [[sodium arsenite results in increased abundance of Arsenic] co-treated with [manganese chloride results in increased abundance of Manganese]] results in increased expression of RAMAC mRNA (PMID 39836092)
- [manganese chloride results in increased abundance of Manganese] which results in increased expression of RANBP1 mRNA (PMID 39836092)
- [manganese chloride results in increased abundance of Manganese] which results in increased expression of RANBP2 mRNA (PMID 39836092)
- [[sodium arsenite results in increased abundance of Arsenic] co-treated with [manganese chloride results in increased abundance of Manganese]] results in decreased expression of RANBP9 mRNA (PMID 39836092)
- [[sodium arsenite results in increased abundance of Arsenic] co-treated with [manganese chloride results in increased abundance of Manganese]] results in increased expression of RAP1GAP2 mRNA (PMID 39836092)
- [manganese chloride results in increased abundance of Manganese] which results in decreased expression of RAP1GDS1 mRNA (PMID 39836092)
- [[sodium arsenite results in increased abundance of Arsenic] co-treated with [manganese chloride results in increased abundance of Manganese]] results in decreased expression of RAPGEF2 mRNA (PMID 39836092)
- [[sodium arsenite results in increased abundance of Arsenic] co-treated with [manganese chloride results in increased abundance of Manganese]] results in decreased expression of RAPGEFL1 mRNA (PMID 39836092)
- [manganese chloride results in increased abundance of Manganese] which results in decreased expression of RAPH1 mRNA (PMID 39836092)
- [[sodium arsenite results in increased abundance of Arsenic] co-treated with [manganese chloride results in increased abundance of Manganese]] results in increased expression of RARS1 mRNA (PMID 39836092)
- [manganese chloride results in increased abundance of Manganese] which results in decreased expression of RASAL2 mRNA (PMID 39836092)
- [[sodium arsenite results in increased abundance of Arsenic] co-treated with [manganese chloride results in increased abundance of Manganese]] results in decreased expression of RASGRF1 mRNA (PMID 39836092)
- [manganese chloride results in increased abundance of Manganese] which results in increased expression of RASSF5 mRNA (PMID 39836092)
- [[sodium arsenite results in increased abundance of Arsenic] co-treated with [manganese chloride results in increased abundance of Manganese]] results in increased expression of RASSF5 mRNA (PMID 39836092)
- [[sodium arsenite results in increased abundance of Arsenic] co-treated with [manganese chloride results in increased abundance of Manganese]] results in decreased expression of RASSF8 mRNA (PMID 39836092)
- [manganese chloride results in increased abundance of Manganese] which results in decreased expression of RAVER2 mRNA (PMID 39836092)
- [[sodium arsenite results in increased abundance of Arsenic] co-treated with [manganese chloride results in increased abundance of Manganese]] results in decreased expression of RAVER2 mRNA (PMID 39836092)
- [[sodium arsenite results in increased abundance of Arsenic] co-treated with [manganese chloride results in increased abundance of Manganese]] results in increased expression of RBBP9 mRNA (PMID 39836092)
- [[sodium arsenite results in increased abundance of Arsenic] co-treated with [manganese chloride results in increased abundance of Manganese]] results in decreased expression of RBFOX2 mRNA (PMID 39836092)
- [[sodium arsenite results in increased abundance of Arsenic] co-treated with [manganese chloride results in increased abundance of Manganese]] results in decreased expression of RBL2 mRNA (PMID 39836092)
- [[sodium arsenite results in increased abundance of Arsenic] co-treated with [manganese chloride results in increased abundance of Manganese]] results in decreased expression of RBM12B mRNA (PMID 39836092)
- [manganese chloride results in increased abundance of Manganese] which results in increased expression of RBM18 mRNA (PMID 39836092)
- [[sodium arsenite results in increased abundance of Arsenic] co-treated with [manganese chloride results in increased abundance of Manganese]] results in increased expression of RBM18 mRNA (PMID 39836092)
- [manganese chloride results in increased abundance of Manganese] which results in increased expression of RBM24 mRNA (PMID 39836092)
- [[sodium arsenite results in increased abundance of Arsenic] co-treated with [manganese chloride results in increased abundance of Manganese]] results in increased expression of RBM24 mRNA (PMID 39836092)
- [manganese chloride results in increased abundance of Manganese] which results in increased expression of RBP4 mRNA (PMID 39836092)
- [[sodium arsenite results in increased abundance of Arsenic] co-treated with [manganese chloride results in increased abundance of Manganese]] results in increased expression of RBP4 mRNA (PMID 39836092)
- [manganese chloride results in increased abundance of Manganese] which results in decreased expression of RBPMS mRNA (PMID 39836092)
- [[sodium arsenite results in increased abundance of Arsenic] co-treated with [manganese chloride results in increased abundance of Manganese]] results in decreased expression of RBPMS mRNA (PMID 39836092)
